# globotriaosylceramide 3-beta-N-acetylgalactosaminyltransferase
EC 2.4.1.79
Class: Transferases > Glycosyltransferases > Hexosyltransferases
Systematic name: UDP-N-acetyl-alpha-D-galactosamine:alpha-D-galactosyl-(1->4)-beta-D-galactosyl-(1->4)-beta-D-glucosyl-(1<->1)-ceramide III3-beta-N-acetyl-D-galactosaminyltransferase
Also called: uridine diphosphoacetylgalactosamine-galactosylgalactosylglucosylceramide acetylgalactosaminyltransferase; globoside synthetase; UDP-N-acetylgalactosamine:globotriaosylceramide beta-3-N-acetylgalactosaminyltransferase; galactosylgalactosylglucosylceramide beta-D-acetylgalactosaminyltransferase; UDP-N-acetylgalactosamine:globotriaosylceramide beta1,3-N-acetylgalactosaminyltransferase; globoside synthase; gUDP-N-acetyl-D-galactosamine:D-galactosyl-1,4-D-galactosyl-1,4-D-glucosylceramide beta-N-acetyl-D-galactosaminyltransferase; beta3GalNAc-T1; UDP-N-acetyl-D-galactosamine:alpha-D-galactosyl-(1->4)-beta-D-galactosyl-(1->4)-beta-D-glucosylceramide 3III-beta-N-acetyl-D-galactosaminyltransferase; UDP-N-acetyl-D-galactosamine:alpha-D-galactosyl-(1->4)-beta-D-galactosyl-(1->4)-beta-D-glucosyl-(1<->1)-ceramide 3III-beta-N-acetyl-D-galactosaminyltransferase; UDP-N-acetyl-D-galactosamine:alpha-D-galactosyl-(1->4)-beta-D-galactosyl-(1->4)-beta-D-glucosyl-(1<->1)-ceramide III3-beta-N-acetyl-D-galactosaminyltransferase

[Reaction]
- UDP-N-acetyl-alpha-D-galactosamine + alpha-D-galactosyl-(1->4)-beta-D-galactosyl-(1->4)-beta-D-glucosyl-(1<->1)-ceramide = UDP + N-acetyl-beta-D-galactosaminyl-(1->3)-alpha-D-galactosyl-(1->4)-beta-D-galactosyl-(1->4)-beta-D-glucosyl-(1<->1)-ceramide

[Reactions in KEGG]
- UDP-N-acetyl-D-galactosamine + Globotriaosylceramide <=> UDP + Globoside (R05962)
- UDP-N-acetyl-D-galactosamine + iGb3-Cer <=> UDP + iGb4-Cer (R11321)
- UDP-N-acetyl-D-galactosamine + Paragloboside <=> UDP + PX2 (R11378)
- UDP-N-acetyl-D-galactosamine + IV4-alpha-Gal-Gb4Cer <=> UDP + NORint (R11379)
- UDP-N-acetyl-D-galactosamine + alpha-D-Galactosyl-(1->4)-beta-D-galactosyl-(1->4)-beta-D-glucosyl-(1<->1)-ceramide <=> UDP + Globoside (R05631)

[Substrates]
- UDP-N-acetyl-alpha-D-galactosamine; alpha-D-galactosyl-(1->4)-beta-D-galactosyl-(1->4)-beta-D-glucosyl-(1<->1)-ceramide

[Products]
- UDP; N-acetyl-beta-D-galactosaminyl-(1->3)-alpha-D-galactosyl-(1->4)-beta-D-galactosyl-(1->4)-beta-D-glucosyl-(1<->1)-ceramide

[Pathways]
- Glycosphingolipid biosynthesis - lacto and neolacto series (map00601)
- Glycosphingolipid biosynthesis - globo and isoglobo series (map00603)
- Metabolic pathways (map01100)

[Comment]
- Globoside is a neutral glycosphingolipid in human erythrocytes and has blood-group-P-antigen activity [4]. The enzyme requires a divalent cation for activity, with Mn2+ required for maximal activity [3]. UDP-GalNAc is the only sugar donor that is used efficiently by the enzyme: UDP-Gal and UDP-GlcNAc result in very low enzyme activity [3]. Lactosylceramide, globoside and gangliosides GM3 and GD3 are not substrates [4]. For explanation of the superscripted '3' in the systematic name, see {iupac/misc/glylp#5.3::GL-5.3.4}.

[Orthologs]
- galactosylgalactosylglucosylceramide beta-D-acetylgalactosaminyltransferase (B3GALNT1, B3GALT3, K00719): human B3GALNT1

[History]
- EC 2.4.1.79 created 1976, modified 2006

[References]
- Chien JL et al. Biosynthesis of a globoside-type glycosphingolipid by a  -N-acetylgalactosaminyltransferase from embryonic chicken brain. J Biol Chem 248:1778-85 (1973) PMID:4632917
- Ishibashi T et al. Biosynthesis of globoside and Forssman hapten from trihexosylceramide and properties of beta-N-acetyl-galactosaminyltransferase of guinea pig kidney. Biochim Biophys Acta 337:92-106 (1974) PMID:4433547
- Taniguchi N and Makita A. Purification and characterization of UDP-N-acetylgalactosamine: globotriaosylceramide beta-3-N-acetylgalactosaminyltransferase, a synthase of human blood group P antigen, from canine spleen. J Biol Chem 259:5637-42 (1984) PMID:6425294
- Okajima T et al. Expression cloning of human globoside synthase cDNAs. Identification of beta 3Gal-T3 as UDP-N-acetylgalactosamine:globotriaosylceramide beta 1,3-N-acetylgalactosaminyltransferase. J Biol Chem 275:40498-503 (2000) PMID:10993897
